7-O-Methylluteone (cpd04504) in ModelSEED biochemistry

formula C21H19O6, charge -1, mass 368.0; SMILES COc1cc2occ(-c3ccc(O)cc3O)c(=O)c2c([O-])c1CC=C(C)C; InChIKey AZPLXDBZIQMMMT-UHFFFAOYSA-M

Synonyms: 3-(2,4-dihydroxyphenyl)-5-hydroxy-7-methoxy-6-(3-methylbut-2-enyl)chromen-4-one

KEGG C07290; MetaCyc 7-O-METHYLLUTEONE

Consumed in:
- NADPH + O2 + H+ + 7-O-Methylluteone <=> H2O + NADP + Dihydrofurano derivative (rxn06956, EC 1.14.99.34)
- NADPH + O2 + 3 H+ + 7-O-Methylluteone => H2O + NADP + Dihydrofurano-Derivatives (rxn17141, EC 1.14.99.34)
- NADPH + O2 + H+ + 7-O-Methylluteone => H2O + NADP + 7-O-methylluteone epoxide (rxn43641, EC 1.14.99.34)